A drug

[Properties]
  Formula: C22H23N3O4
  Exact mass: 393.1689
  Mol weight: 393.43

[Efficacy]
  Antineoplastic, Receptor tyrosine kinase inhibitor

[Targets]
  EGFR

[Pathways of the targets]
  MAPK signaling pathway (hsa04010)
  ErbB signaling pathway (hsa04012)
  Pathways in cancer (hsa05200)
  Pancreatic cancer (hsa05212)
  Non-small cell lung cancer (hsa05223)

[Metabolism]
  Enzyme: CYP3A4, CYP1A2

[Class]
  Antineoplastic
  DG01918  Tyrosine kinase inhibitor
  DG01917  Receptor tyrosine kinase inhibitor
  DG03162  EGFR inhibitor
  Metabolizing enzyme substrate
  DG01892  CYP1A2 substrate
  DG01633  CYP3A/CYP3A4 substrate
  DG02913  CYP3A4 substrate

This drug is Erlotinib (INN).
KEGG drug D07907

[Classification]
  Anatomical Therapeutic Chemical (ATC) classification > L ANTINEOPLASTIC AND IMMUNOMODULATING AGENTS > L01 ANTINEOPLASTIC AGENTS > L01E PROTEIN KINASE INHIBITORS > L01EB Epidermal growth factor receptor (EGFR) tyrosine kinase inhibitors > L01EB02 Erlotinib
  Drug groups > Antineoplastic > DG01918  Tyrosine kinase inhibitor > DG01917  Receptor tyrosine kinase inhibitor > DG03162  EGFR inhibitor > DG00711  Erlotinib
  Drug groups > Metabolizing enzyme substrate > DG01892  CYP1A2 substrate > DG00711  Erlotinib
  Drug groups > Metabolizing enzyme substrate > DG01633  CYP3A/CYP3A4 substrate > DG02913  CYP3A4 substrate > DG00711  Erlotinib
  Target-based classification of drugs > Protein kinases > Receptor tyrosine kinases (RTK) > EGFR family > EGFR
  Drug metabolizing enzymes and transporters [br08309.html] > Drug metabolizing enzymes

[Comment]
  ATC code: L01EB02
  Chemical structure group: DG00711
  Product (DG00711): D04023<JP/US>

[Cross-references]
  CAS: 183321-74-6
  PubChem: 96024603
  PDB-CCD: AQ4[PDBj]
  LigandBox: D07907
